MNXR180023: R06851_c

Reaction: hydroquinone (MNXM376) + ADP (MNXM40333) + O2 (MNXM735438) + NADPH (MNXM738702) = NADP(+) (MNXM5) + benzene-1,2,4-triol (MNXM722) + H2O (WATER)
Not balanced or not checked.
Compounds:
- hydroquinone (MNXM376; chebi:17594), C6H6O2, charge 0, SMILES OC1=CC=C(O)C=C1
- ADP (MNXM40333; chebi:456216), C10H12N5O10P2, charge -3, SMILES NC1=NC=NC2=C1N=CN2[C@@H]1O[C@H](COP(=O)([O-])OP(=O)([O-])[O-])[C@@H](O)[C@H]1O
- O2 (MNXM735438; chebi:15379), O2, charge 0, SMILES O=O
- NADPH (MNXM738702; chebi:57783), C21H26N7O17P3, charge -4, SMILES NC(=O)C1=CN([C@@H]2O[C@H](COP(=O)([O-])OP(=O)([O-])OC[C@H]3O[C@@H](N4C=NC5=C4N=CN=C5N)[C@H](OP(=O)([O-])[O-])[C@@H]3O)[C@@H](O)[C@H]2O)C=CC1
- NADP(+) (MNXM5; chebi:58349), C21H25N7O17P3, charge -3, SMILES NC(=O)C1=CC=C[N+]([C@@H]2O[C@H](COP(=O)([O-])OP(=O)([O-])OC[C@H]3O[C@@H](N4C=NC5=C4N=CN=C5N)[C@H](OP(=O)([O-])[O-])[C@@H]3O)[C@@H](O)[C@H]2O)=C1
- benzene-1,2,4-triol (MNXM722; chebi:16971), C6H6O3, charge 0, SMILES OC1=CC=C(O)C(O)=C1
- H2O (WATER; mnx:WATER), H2O, charge 0, SMILES [H]O[H]
EC numbers: 1.14.13.-

The same reaction in each source database:
- ModelSEED rxn31717 (R06851_c): NADPH + O2 + ADP + Quinol = H2O + NADP + Hydroxyquinol
